MNXR181110: alcohol dehydrogenase [NAD(P)+]

Reaction: (1S,2S,4R)-isodihydrocarveol (MNXM4907) + NADP(+) (MNXM5) = (R)-(+)-citronellal (MNXM5387) + NADPH (MNXM738702)
Not balanced or not checked.
EC numbers: 1.1.1.71 (alcohol dehydrogenase [NAD(P)(+)])

The same reaction in each source database:
- ModelSEED rxn35774 (alcohol dehydrogenase [NAD(P)+]; ALCOHOL-DEHYDROGENASE-NADP+-RXN.c.metaexp.CPD-10029_CPD-12885_NADP_NADPH; alcohol dehydrogenase [NAD(P)]; alcohol:NAD(P)+ oxidoreductase; aldehyde reductase (NADPH/NADH); retinal reductase): NADP + H+ + (1S,2S,4R)-Iso-dihydrocarveol = NADPH + (R)-(+)-Citronellal
